Pathway: glycine biosynthesis
Organism: Staphylococcus aureus (strain MW2)

Class: Amino-acid biosynthesis

Sub-pathway: glycine from L-serine
Step 1 of 1: Serine hydroxymethyltransferase, gene glyA (MW2037), UniProt P66804, EC 2.1.2.1
  (6R)-5,10-methylene-5,6,7,8-tetrahydrofolate + glycine + H2O = (6S)-5,6,7,8-tetrahydrofolate + L-serine [RHEA:15481]
  Cofactors: pyridoxal 5'-phosphate
  Location: Cytoplasm
  Function: Catalyzes the reversible interconversion of serine and glycine with tetrahydrofolate (THF) serving as the one-carbon carrier. This reaction serves as the major source of one-carbon groups required for the biosynthesis of purines, thymidylate, methionine, and other important biomolecules. Also exhibits THF-independent aldolase activity toward beta-hydroxyamino acids, producing glycine and aldehydes, via a retro-aldol mechanism.
  Evidence for the pathway: by sequence model
